Occurrence, Cytoplasmic vacuolization (podocyte) leads to Decreased, Glomerular filtration
Key event relationship 825, AOP-Wiki
Upstream event: Occurrence, Cytoplasmic vacuolization (podocyte)
Downstream event: Decreased, Glomerular filtration

Taxa (evidence): Sprague-Dawley, human

Part of:
- Kidney dysfunction by decreased thyroid hormone (AOP 128)